Pathway: S-adenosyl-L-methionine biosynthesis
Organism: Polynucleobacter necessarius subsp. necessarius (strain STIR1)

Class: Amino-acid biosynthesis

Sub-pathway: S-adenosyl-L-methionine from L-methionine
Step 1 of 1: S-adenosylmethionine synthase, gene metK (Pnec_1719), UniProt B1XSH9, EC 2.5.1.6
  L-methionine + ATP + H2O = S-adenosyl-L-methionine + phosphate + diphosphate [RHEA:21080]
  Cofactors: Mg(2+), K(+)
  Location: Cytoplasm
  Function: Catalyzes the formation of S-adenosylmethionine (AdoMet) from methionine and ATP. The overall synthetic reaction is composed of two sequential steps, AdoMet formation and the subsequent tripolyphosphate hydrolysis which occurs prior to release of AdoMet from the enzyme.
  Evidence for the pathway: by sequence model
